Regulated operon: veg
Species: Bacillus subtilis 168
Database: DBTBS 4.1

Genes
Genes Synonyms Direction Genome position Function COG ID
veg
+ 52763..53023 COG4466S

Operon evidence: Northern blotting (0.3 kb transcript)
Reference: Fukushima T, et al. (2003), BSORF

Promoters

Binding factor Regulation Location Absolute position Binding seq.(cis-element) Experimental evidence
SigA Promoter -44:+18 52704..52765 AAATTTTATTTGACAAAAATGGGCTCGTGTTGTACAATAAATGTAGTGAGGTGGATGCAATG Whipple FW, et al. (1992): RO FT
Le Grice SF & Sonenshein AL (1982): FT NB
Moran CP Jr, et al. (1982): RO, in-vitro transcription
Fukushima T, et al. (2003): PE NB RG
Spo0A ND ND ND ND Molle V, et al. (2003): GS CH

Terminator

Terminator sequence Absolute position Position from stop codon Free energy [kcal/mol] Downstream of
AACGGGCAGTGAACCTTTTGTTTACTGCTTTTTGTTTTGCCCT
     >>>>>>>>>     <<<<<<<<<
53027..53049
4..26
-12.9
veg
